MNXR101741: Methanesulfonate transport via ABC system

Reaction: methanesulfonate (MNXM1485) [side 1] + H(+) (MNXM1) [side 1] + ADP (MNXM40333) [side 1] + phosphate (MNXM9) [side 1] = methanesulfonate (MNXM1485) [side 2] + ATP (MNXM3) [side 1] + H2O (WATER) [side 1]
Mass and charge balanced. Transport between compartments.

The same reaction in each source database:
- BiGG MSO3abc (Methanesulfonate transport via ABC system): ADP C10H12N5O10P2 [cytosol] + H+ [cytosol] + Methanesulfonate [cytosol] + Phosphate [cytosol] = ATP C10H12N5O13P3 [cytosol] + H2O H2O [cytosol] + Methanesulfonate [extracellular]
- BiGG MSO3abcpp (Methanesulfonate transport via ABC system (periplasm)): ADP C10H12N5O10P2 [cytosol] + H+ [cytosol] + Methanesulfonate [cytosol] + Phosphate [cytosol] = ATP C10H12N5O13P3 [cytosol] + H2O H2O [cytosol] + Methanesulfonate [periplasm]
- ModelSEED rxn05621 (methanesulfonate transport via ABC system; MSO3abc): H2O [inside] + ATP [inside] + methanesulfonate [outside] = ADP [inside] + Phosphate [inside] + H+ [inside] + methanesulfonate [inside]
- ModelSEED rxn08959 (methanesulfonate transport via ABC system (periplasm); MSO3abcpp; methanesulfonate transport via ABC system): H2O [inside] + ATP [inside] + methanesulfonate [outside] = ADP [inside] + Phosphate [inside] + H+ [inside] + methanesulfonate [inside]
- VMH MSO3abc: Water [cytosol] + ATP [cytosol] + methanesulfonate [extracellular] => h [cytosol] + ADP [cytosol] + hydrogenphosphate [cytosol] + methanesulfonate [cytosol]
- VMH MSO3abcpp: Water [cytosol] + ATP [cytosol] + methanesulfonate [periplasm] => h [cytosol] + ADP [cytosol] + hydrogenphosphate [cytosol] + methanesulfonate [cytosol]
